Causal activity model. Organism: Drosophila melanogaster.

1. DNA binding, enabled by Su(H) [direct assay: PMID 37009823]
   occurs in: nucleus [PMID 37009823]
   part of: Notch signaling pathway [PMID 37009823]

2. activity of mRpL4 [no data found: GO_REF:0000015]
   occurs in: nucleus [PMID 37009823]
   part of: positive regulation of Notch signaling pathway [PMID 37009823]

3. activity of wap [no data found: GO_REF:0000015]
   occurs in: nucleus [PMID 37009823]
   part of: positive regulation of Notch signaling pathway [PMID 37009823]

Gene products: Su(H), mRpL4, wap

Model: The mitochondrial ribosomal protein mRpL4 regulates Notch signaling. PMID:37009823. (D.mel)